SERPINF1: pathway-derived functional interactions
Reactome functional interaction network. Organism: Homo sapiens.

SERPINF1 is acted on by [expression control] RARA, RARB, RARG, YY1.